Negative regulation of (Phosphorylation of JAK) in JAK STAT pathway ( JAK-STAT pathway and regulation pathway Diagram )
Source: INOH, through Pathway Commons. Organism: Homo sapiens.
Genes (5): JAK1, JAK2, JAK3, PTPN6, TYK2
These relations were computed from reaction records, so a cited paper may support only one of the underlying steps. Where INOH names a whole class, such as kinases, every member is listed, tested or not.

Network:
- PTPN6 changes the state of JAK1 [PMID 8232552, 8631301, 8943354, 10982844, 14525967, 14607831 and 4 more]; JAK2 [PMID 7889566, 8343951, 8631301, 8943354, 9111009, 14525967 and 3 more]; TYK2 [PMID 8232552, 8943354, 10982844, 14607831, 16214811, 18508557 and 1 more].
- PTPN6 controls phosphorylation of JAK1 [PMID 8631301, 8943354, 14525967, 14607831, 18508557]; JAK2 [PMID 7889566, 8343951, 8943354, 14607831, 15705783]; JAK3 [PMID 14607831, 15317731, 16825495, 16871283, 18097461, 19459784]; TYK2 [PMID 14607831].